Curated chemical-gene interactions, Comparative Toxicogenomics Database
Organism: organism not stated

The compound results in decreased activity of protein:
- CDK4, NUAK1, PIK3CD (PMID 26174628)

Compound: ON123300 (MeSH C000594117)
